Pathway figure: TFs controlling NK homing and tumor recruitment
Paper: Transcriptional networks weaving natural killer anti-tumor immune response. Anna Rita Redavid, et al. Mol Cancer. 2026;25(NA). PMC13088450, F1
Automatic matches of the figure's words to Homo sapiens gene names (unchecked): FOXO3, AHR, CX3CR1, CCR7, EOMES, RUNX2, CD69, CXCR6, SMAD3, SMAD4, S1PR1, KLF2, IL15

Caption: TFs controlling NK homing and tumor recruitment. Schematic overview of NK trafficking and homing governed by the transcriptional activity of distinct TFs. The surface expression of integrins, selectins, and chemokine receptors defines distinct NK phenotypes, including circulating conventional NKs (cNKs), tissue-resident NKs, or tumor-infiltrating NKs (TiNKs). Each one is characterized by a balanced TF expression and activities that are also dependent on the interaction with other cells/signaling pathways within the surrounding tumor ecosystem. Created with Biorender.com
